Organism: Xenopus laevis (African clawed frog)

Member: GDP-Man:Man(3)GlcNAc(2)-PP-Dol alpha-1,2-mannosyltransferase, gene alg11, UniProt Q08B22, EC 2.4.1.131
  an alpha-D-Man-(1->3)-[alpha-D-Man-(1->6)]-beta-D-Man-(1->4)-beta-D-GlcNAc-(1->4)-alpha-D-GlcNAc-diphospho-di-trans,poly-cis-dolichol + 2 GDP-alpha-D-mannose => an alpha-D-Man-(1->2)-alpha-D-Man-(1->2)-alpha-D-Man-(1->3)-[alpha-D-Man-(1->6)]-beta-D-Man-(1->4)-beta-D-GlcNAc-(1->4)-alpha-D-GlcNAc-diphospho-di-trans,poly-cis-dolichol + 2 GDP + 2 H(+) [RHEA:29523]
  Location: Endoplasmic reticulum membrane; Single-pass membrane protein
  Function: GDP-Man:Man(3)GlcNAc(2)-PP-Dol alpha-1,2-mannosyltransferase that operates in the biosynthetic pathway of dolichol-linked oligosaccharides, the glycan precursors employed in protein asparagine (N)-glycosylation. The assembly of dolichol-linked oligosaccharides begins on the cytosolic side of the endoplasmic reticulum membrane and finishes in its lumen. The sequential addition of sugars to dolichol pyrophosphate produces dolichol-linked oligosaccharides containing fourteen sugars, including two GlcNAcs, nine mannoses and three glucoses. Once assembled, the oligosaccharide is transferred from the lipid to nascent proteins by oligosaccharyltransferases. Catalyzes, on the cytoplasmic face of the endoplasmic reticulum, the addition of the fourth and fifth mannose residues to the dolichol-linked oligosaccharide chain, to produce Man(5)GlcNAc(2)-PP-dolichol core oligosaccharide. Man(5)GlcNAc(2)-PP-dolichol is a substrate for ALG3, the following enzyme in the biosynthetic pathway.
  Evidence for the pathway: by similarity
Member: UDP-GalNAc:beta-1,3-N-acetylgalactosaminyltransferase 2, gene b3galnt2, UniProt Q6NRQ1, EC 2.4.1.313
  3-O-(N-acetyl-beta-D-glucosaminyl-(1->4)-alpha-D-mannosyl)-L-threonyl-[protein] + UDP-N-acetyl-alpha-D-galactosamine = 3-O-[beta-D-GalNAc-(1->3)-beta-D-GlcNAc-(1->4)-alpha-D-Man]-L-Thr-[protein] + UDP + H(+) [RHEA:37667]
  Location: Golgi apparatus membrane; Single-pass type II membrane protein. Endoplasmic reticulum
  Function: Beta-1,3-N-acetylgalactosaminyltransferase that synthesizes a unique carbohydrate structure, GalNAc-beta-1-3GlcNAc, on N- and O-glycans. Has no galactose nor galactosaminyl transferase activity toward any acceptor substrate. Involved in alpha-dystroglycan (dag1) glycosylation (By similarity).
Member: Lactosylceramide 1,3-N-acetyl-beta-D-glucosaminyltransferase A, gene b3gnt5-a, UniProt Q5HZL5, EC 2.4.1.206
  a beta-D-Gal-(1->4)-beta-D-Glc-(1<->1)-Cer(d18:1(4E)) + UDP-N-acetyl-alpha-D-glucosamine => a beta-D-GlcNAc-(1->3)-beta-D-Gal-(1->4)-beta-D-Glc-(1<->1)-Cer(d18:1(4E)) + UDP + H(+) [RHEA:13905]
  a neolactoside nLc4Cer(d18:1(4E)) + UDP-N-acetyl-alpha-D-glucosamine => a neolactoside IV(3)-beta-GlcNAc-nLc4Cer(d18:1(4E)) + UDP + H(+) [RHEA:23004]
  Location: Golgi apparatus membrane; Single-pass type II membrane protein
Member: Lactosylceramide 1,3-N-acetyl-beta-D-glucosaminyltransferase B, gene b3gnt5-b, UniProt Q6DE15, EC 2.4.1.206
  a beta-D-Gal-(1->4)-beta-D-Glc-(1<->1)-Cer(d18:1(4E)) + UDP-N-acetyl-alpha-D-glucosamine => a beta-D-GlcNAc-(1->3)-beta-D-Gal-(1->4)-beta-D-Glc-(1<->1)-Cer(d18:1(4E)) + UDP + H(+) [RHEA:13905]
  a neolactoside nLc4Cer(d18:1(4E)) + UDP-N-acetyl-alpha-D-glucosamine => a neolactoside IV(3)-beta-GlcNAc-nLc4Cer(d18:1(4E)) + UDP + H(+) [RHEA:23004]
  Location: Golgi apparatus membrane; Single-pass type II membrane protein
  Function: Beta-1,3-N-acetylglucosaminyltransferase that plays a key role in the synthesis of lacto- or neolacto-series carbohydrate chains on glycolipids.
Member: Glycoprotein-N-acetylgalactosamine 3-beta-galactosyltransferase 1, gene c1galt1, UniProt Q6GNL1, EC 2.4.1.122
  an N-acetyl-alpha-D-galactosaminyl derivative + UDP-alpha-D-galactose = a beta-D-galactosyl-(1->3)-N-acetyl-alpha-D-galactosaminyl derivative + UDP + H(+) [RHEA:15621]
  Cofactors: Mn(2+)
  Location: Membrane; Single-pass type II membrane protein
  Evidence for the pathway: by similarity
Member: Dolichyl-diphosphooligosaccharide--protein glycosyltransferase subunit dad1, gene dad1, UniProt P46967
  Location: Endoplasmic reticulum membrane; Multi-pass membrane protein
  Function: Subunit of the oligosaccharyl transferase (OST) complex that catalyzes the initial transfer of a defined glycan (Glc(3)Man(9)GlcNAc(2) in eukaryotes) from the lipid carrier dolichol-pyrophosphate to an asparagine residue within an Asn-Xaa-Ser/Thr consensus motif in nascent polypeptide chains, the first step in protein N-glycosylation (By similarity). N-glycosylation occurs cotranslationally and the complex associates with the Sec61 complex at the channel-forming translocon complex that mediates protein translocation across the endoplasmic reticulum (ER). All subunits are required for a maximal enzyme activity.
  Evidence for the pathway: by similarity
Member: Dolichyl-diphosphooligosaccharide--protein glycosyltransferase 48 kDa subunit, gene ddost, UniProt Q6GNR9
  Location: Endoplasmic reticulum membrane; Single-pass type I membrane protein
  Function: Subunit of the oligosaccharyl transferase (OST) complex that catalyzes the initial transfer of a defined glycan (Glc(3)Man(9)GlcNAc(2) in eukaryotes) from the lipid carrier dolichol-pyrophosphate to an asparagine residue within an Asn-Xaa-Ser/Thr consensus motif in nascent polypeptide chains, the first step in protein N-glycosylation (By similarity). N-glycosylation occurs cotranslationally and the complex associates with the Sec61 complex at the channel-forming translocon complex that mediates protein translocation across the endoplasmic reticulum (ER). All subunits are required for a maximal enzyme activity (By similarity). Required for the assembly of both SST3A- and SS3B-containing OST complexes (By similarity).
  Evidence for the pathway: by similarity
Member: ER degradation-enhancing alpha-mannosidase-like protein 3, gene edem3, UniProt Q6GQB9, EC 3.2.1.113
  N(4)-(alpha-D-Man-(1->2)-alpha-D-Man-(1->2)-alpha-D-Man-(1->3)-[alpha-D-Man-(1->2)-alpha-D-Man-(1->3)-[alpha-D-Man-(1->2)-alpha-D-Man-(1->6)]-alpha-D-Man-(1->6)]-beta-D-Man-(1->4)-beta-D-GlcNAc-(1->4)-beta-D-GlcNAc)-L-asparaginyl-[protein] (N-glucan mannose isomer 9A1,2,3B1,2,3) + 4 H2O = N(4)-(alpha-D-Man-(1->3)-[alpha-D-Man-(1->3)-[alpha-D-Man-(1->6)]-alpha-D-Man-(1->6)]-beta-D-Man-(1->4)-beta-D-GlcNAc-(1->4)-beta-D-GlcNAc)-L-asparaginyl-[protein] (N-glucan mannose isomer 5A1,2) + 4 beta-D-mannose [RHEA:56008]
  N(4)-(alpha-D-Man-(1->2)-alpha-D-Man-(1->2)-alpha-D-Man-(1->3)-[alpha-D-Man-(1->3)-[alpha-D-Man-(1->2)-alpha-D-Man-(1->6)]-alpha-D-Man-(1->6)]-beta-D-Man-(1->4)-beta-D-GlcNAc-(1->4)-beta-D-GlcNAc)-L-asparaginyl-[protein] (N-glucan mannose isomer 8A1,2,3B1,3) + 3 H2O = N(4)-(alpha-D-Man-(1->3)-[alpha-D-Man-(1->3)-[alpha-D-Man-(1->6)]-alpha-D-Man-(1->6)]-beta-D-Man-(1->4)-beta-D-GlcNAc-(1->4)-beta-D-GlcNAc)-L-asparaginyl-[protein] (N-glucan mannose isomer 5A1,2) + 3 beta-D-mannose [RHEA:56028]
  Cofactors: Ca(2+)
  Location: Endoplasmic reticulum lumen
  Evidence for the pathway: by similarity
Member: Beta-1,3-galactosyl-O-glycosyl-glycoprotein beta-1,6-N-acetylglucosaminyltransferase 3, gene gcnt3, UniProt Q5U258, EC 2.4.1.102, 2.4.1.148, 2.4.1.150
  a 3-O-[beta-D-galactosyl-(1->3)-N-acetyl-alpha-D-galactosaminyl]-L-seryl-[protein] + UDP-N-acetyl-alpha-D-glucosamine = 3-O-{beta-D-galactosyl-(1->3)-[N-acetyl-beta-D-glucosaminyl-(1->6)]-N-acetyl-alpha-D-galactosaminyl}-L-seryl-[protein] + UDP + H(+) [RHEA:56212]
  a 3-O-[beta-D-galactosyl-(1->3)-N-acetyl-alpha-D-galactosaminyl]-L-threonyl-[protein] + UDP-N-acetyl-alpha-D-glucosamine = a 3-O-{beta-D-galactosyl-(1->3)-[N-acetyl-beta-D-glucosaminyl-(1->6)]-N-acetyl-alpha-D-galactosaminyl}-L-threonyl-[protein] + UDP + H(+) [RHEA:56216]
  a beta-D-Gal-(1->4)-beta-D-GlcNAc-(1->3)-beta-D-Gal-(1->4)-beta-D-GlcNAc derivative + UDP-N-acetyl-alpha-D-glucosamine = a beta-D-Gal-(1->4)-beta-D-GlcNAc-(1->3)-[beta-D-GlcNAc-(1->6)]-beta-D-Gal-(1->4)-N-acetyl-beta-D-GlcNAc derivative + UDP + H(+) [RHEA:54820]
  3-O-[N-acetyl-beta-D-glucosaminyl-(1->3)-N-acetyl-alpha-D-galactosaminyl]-L-seryl-[protein] + UDP-N-acetyl-alpha-D-glucosamine = 3-O-[N-acetyl-beta-D-glucosaminyl-(1->3)-[N-acetyl-beta-D-glucosaminyl-(1->6)]-N-acetyl-alpha-D-galactosaminyl]-L-seryl-[protein] + UDP + H(+) [RHEA:56188]
  a 3-O-[N-acetyl-beta-D-glucosaminyl-(1->3)-N-acetyl-alpha-D-galactosaminyl]-L-threonyl-[protein] + UDP-N-acetyl-alpha-D-glucosamine = 3-O-[N-acetyl-beta-D-glucosaminyl-(1->3)-[N-acetyl-beta-D-glucosaminyl-(1->6)]-N-acetyl-alpha-D-galactosaminyl]-L-threonyl-[protein] + UDP + H(+) [RHEA:56192]
  Location: Golgi apparatus membrane; Single-pass type II membrane protein
  Function: Glycosyltransferase that can synthesize all known mucin beta 6 N-acetylglucosaminides. Mediates core 2 and core 4 O-glycan branching, 2 important steps in mucin-type biosynthesis. Also has I-branching enzyme activity by converting linear into branched poly-N-acetyllactosaminoglycans.
Member: Xylosyl- and glucuronyltransferase LARGE2s, gene large2-a, UniProt Q6PA90, EC 2.4.-.-, 2.4.2.-, 2.4.1.-
  3-O-[beta-D-GlcA-(1->3)-beta-D-Xyl-(1->4)-Rib-ol-P-Rib-ol-P-3-beta-D-GalNAc-(1->3)-beta-D-GlcNAc-(1->4)-(O-6-P-alpha-D-Man)]-Thr-[protein] + UDP-alpha-D-xylose => 3-O-[alpha-D-Xyl-(1->3)-beta-D-GlcA-(1->4)-beta-D-Xyl-(1->4)-Rib-ol-P-Rib-ol-P-3-beta-D-GalNAc-(1->3)-beta-D-GlcNAc-(1->4)-(O-6-P-alpha-D-Man)]-Thr-[protein] + UDP + H(+) [RHEA:57336]
  3-O-{(1->[3)-alpha-D-Xyl-(1->3)-beta-D-GlcA-(1->](n)-4)-beta-D-Xyl-(1->4)-Rib-ol-P-Rib-ol-P-3-beta-D-GalNAc-(1->3)-beta-D-GlcNAc-(1->4)-O-6-P-alpha-D-Man}-L-Thr-[protein] + UDP-alpha-D-glucuronate => 3-O-{beta-D-GlcA-(1->[3)-alpha-D-Xyl-(1->3)-beta-D-GlcA-(1->](n)-4)-beta-D-Xyl-(1->4)-Rib-ol-P-Rib-ol-P-3-beta-D-GalNAc-(1->3)-beta-D-GlcNAc-(1->4)-O-6-P-alpha-D-Man}-L-Thr-[protein] + UDP + H(+) [RHEA:67924]
  3-O-{beta-D-GlcA-(1->[3)-alpha-D-Xyl-(1->3)-beta-D-GlcA-(1->](n)-4)-beta-D-Xyl-(1->4)-Rib-ol-P-Rib-ol-P-3-beta-D-GalNAc-(1->3)-beta-D-GlcNAc-(1->4)-O-6-P-alpha-D-Man}-L-Thr-[protein] + UDP-alpha-D-xylose => 3-O-{(1->[3)-alpha-D-Xyl-(1->3)-beta-D-GlcA-(1->](n+1)-4)-beta-D-Xyl-(1->4)-Rib-ol-P-Rib-ol-P-3-beta-D-GalNAc-(1->3)-beta-D-GlcNAc-(1->4)-O-6-P-alpha-D-Man}-L-Thr-[protein] + UDP + H(+) [RHEA:68368]
  Cofactors: Mn(2+)
  Location: Golgi apparatus membrane; Single-pass type II membrane protein
  Evidence for the pathway: by similarity
Member: Xylosyl- and glucuronyltransferase LARGE2s, gene large2-b, UniProt Q32NJ7, EC 2.4.-.-, 2.4.2.-, 2.4.1.-
  3-O-[beta-D-GlcA-(1->3)-beta-D-Xyl-(1->4)-Rib-ol-P-Rib-ol-P-3-beta-D-GalNAc-(1->3)-beta-D-GlcNAc-(1->4)-(O-6-P-alpha-D-Man)]-Thr-[protein] + UDP-alpha-D-xylose => 3-O-[alpha-D-Xyl-(1->3)-beta-D-GlcA-(1->4)-beta-D-Xyl-(1->4)-Rib-ol-P-Rib-ol-P-3-beta-D-GalNAc-(1->3)-beta-D-GlcNAc-(1->4)-(O-6-P-alpha-D-Man)]-Thr-[protein] + UDP + H(+) [RHEA:57336]
  3-O-{(1->[3)-alpha-D-Xyl-(1->3)-beta-D-GlcA-(1->](n)-4)-beta-D-Xyl-(1->4)-Rib-ol-P-Rib-ol-P-3-beta-D-GalNAc-(1->3)-beta-D-GlcNAc-(1->4)-O-6-P-alpha-D-Man}-L-Thr-[protein] + UDP-alpha-D-glucuronate => 3-O-{beta-D-GlcA-(1->[3)-alpha-D-Xyl-(1->3)-beta-D-GlcA-(1->](n)-4)-beta-D-Xyl-(1->4)-Rib-ol-P-Rib-ol-P-3-beta-D-GalNAc-(1->3)-beta-D-GlcNAc-(1->4)-O-6-P-alpha-D-Man}-L-Thr-[protein] + UDP + H(+) [RHEA:67924]
  3-O-{beta-D-GlcA-(1->[3)-alpha-D-Xyl-(1->3)-beta-D-GlcA-(1->](n)-4)-beta-D-Xyl-(1->4)-Rib-ol-P-Rib-ol-P-3-beta-D-GalNAc-(1->3)-beta-D-GlcNAc-(1->4)-O-6-P-alpha-D-Man}-L-Thr-[protein] + UDP-alpha-D-xylose => 3-O-{(1->[3)-alpha-D-Xyl-(1->3)-beta-D-GlcA-(1->](n+1)-4)-beta-D-Xyl-(1->4)-Rib-ol-P-Rib-ol-P-3-beta-D-GalNAc-(1->3)-beta-D-GlcNAc-(1->4)-O-6-P-alpha-D-Man}-L-Thr-[protein] + UDP + H(+) [RHEA:68368]
  Cofactors: Mn(2+)
  Location: Golgi apparatus membrane; Single-pass type II membrane protein
  Evidence for the pathway: by similarity
Member: Dolichyl-diphosphooligosaccharide--protein glycosyltransferase subunit MAGT1, gene magt1, UniProt Q63ZR0
  Location: Cell membrane; Multi-pass membrane protein. Endoplasmic reticulum. Endoplasmic reticulum membrane; Multi-pass membrane protein
  Function: Accessory component of the STT3B-containing form of the N-oligosaccharyl transferase (OST) complex which catalyzes the transfer of a high mannose oligosaccharide from a lipid-linked oligosaccharide donor to an asparagine residue within an Asn-Xaa-Ser/Thr consensus motif in nascent polypeptide chains. May be involved in substrate-specific N-glycosylation involving acceptor sites that are near cysteine residues. Could indirectly play a role in Mg(2+) transport in epithelial cells.
  Evidence for the pathway: by similarity
Member: Alpha-1,3-mannosyl-glycoprotein 4-beta-N-acetylglucosaminyltransferase A, gene mgat4a, UniProt Q6GQI7, EC 2.4.1.145
  N(4)-{beta-D-GlcNAc-(1->2)-alpha-D-Man-(1->3)-[beta-D-GlcNAc-(1->2)-alpha-D-Man-(1->6)]-beta-D-Man-(1->4)-beta-D-GlcNAc-(1->4)-beta-D-GlcNAc}-L-asparaginyl-[protein] + UDP-N-acetyl-alpha-D-glucosamine => N(4)-{beta-D-GlcNAc-(1->2)-[beta-D-GlcNAc-(1->4)]-alpha-D-Man-(1->3)-[beta-D-GlcNAc-(1->2)-alpha-D-Man-(1->6)]-beta-D-Man-(1->4)-beta-D-GlcNAc-(1->4)-beta-D-GlcNAc}-L-asparaginyl-[protein] + UDP + H(+) [RHEA:16057]
  an N(4)-{beta-D-GlcNAc-(1->2)-alpha-D-Man-(1->3)-[alpha-D-Man-(1->6)]-beta-D-Man-(1->4)-beta-D-GlcNAc-(1->4)-beta-D-GlcNAc}-L-asparaginyl-[protein] + UDP-N-acetyl-alpha-D-glucosamine => an N(4)-{beta-D-GlcNAc-(1->2)-[beta-D-GlcNAc-(1->4)]-alpha-D-Man-(1->3)-[alpha-D-Man-(1->6)]-beta-D-Man-(1->4)-beta-D-GlcNAc-(1->4)-beta-D-GlcNAc}-L-asparaginyl-[protein] + UDP + H(+) [RHEA:69615]
  an N(4)-{beta-D-GlcNAc-(1->2)-alpha-D-Man-(1->3)-[beta-D-GlcNAc-(1->2)-[beta-D-GlcNAc-(1->6)]-alpha-D-Man-(1->6)]-beta-D-Man-(1->4)-beta-D-GlcNAc-(1->4)-beta-D-GlcNAc}-L-asparaginyl-[protein] + UDP-N-acetyl-alpha-D-glucosamine => an N(4)-{beta-D-GlcNAc-(1->2)-[beta-D-GlcNAc-(1->4)]-alpha-D-Man-(1->3)-[beta-D-GlcNAc-(1->2)-[beta-D-GlcNAc-(1->6)]-alpha-D-Man-(1->6)]-beta-D-Man-(1->4)-beta-D-GlcNAc-(1->4)-beta-D-GlcNAc}-L-asparaginyl-[protein] + UDP + H(+) [RHEA:69619]
  an N(4)-{beta-D-GlcNAc-(1->2)-alpha-D-Man-(1->3)-[beta-D-GlcNAc-(1->2)-alpha-D-Man-(1->6)]-beta-D-Man-(1->4)-beta-D-GlcNAc-(1->4)-[alpha-L-Fuc-(1->6)]-beta-D-GlcNAc}-L-asparaginyl-[protein] + UDP-N-acetyl-alpha-D-glucosamine => N(4)-{beta-D-GlcNAc-(1->2)-[beta-D-GlcNAc-(1->4)]-alpha-D-Man-(1->3)-[beta-D-GlcNAc-(1->2)-alpha-D-Man-(1->6)]-beta-D-Man-(1->4)-beta-D-GlcNAc-(1->4)-[alpha-L-Fuc-(1->6)]-beta-D-GlcNAc}-asparaginyl-[protein] + UDP + H(+) [RHEA:69623]
  an N(4)-{beta-D-GlcNAc-(1->2)-alpha-D-Man-(1->3)-[beta-D-Gal-(1->4)-beta-D-GlcNAc-(1->2)-alpha-D-Man-(1->6)]-beta-D-Man-(1->4)-beta-D-GlcNAc-(1->4)-beta-D-GlcNAc}-L-asparaginyl-[protein] + UDP-N-acetyl-alpha-D-glucosamine => an N(4)-{beta-D-GlcNAc-(1->2)-[beta-D-GlcNAc-(1->4)]-alpha-D-Man-(1->3)-[beta-D-Gal-(1->4)-beta-D-GlcNAc-(1->2)-alpha-D-Man-(1->6)]-beta-D-Man-(1->4)-beta-D-GlcNAc-(1->4)-beta-D-GlcNAc}-L-asparaginyl-[protein] + UDP + H(+) [RHEA:69627]
  N(4)-{beta-D-GlcNAc-(1->2)-alpha-D-Man-(1->3)-[alpha-D-Man-(1->3)-{alpha-D-Man-(1->6)}-alpha-D-Man-(1->6)]-beta-D-Man-(1->4)-beta-D-GlcNAc-(1->4)-beta-D-GlcNAc}-asparaginyl-[protein] + UDP-N-acetyl-alpha-D-glucosamine => N(4)-{beta-D-GlcNAc-(1->2)-[beta-D-GlcNAc-(1->4)]-alpha-D-Man-(1->3)-[alpha-D-Man-(1->3)-{alpha-D-Man-(1->6)}-alpha-D-Man-(1->6)]-beta-D-Man-(1->4)-beta-D-GlcNAc-(1->4)-beta-D-GlcNAc}-asparaginyl-[protein] + UDP + H(+) [RHEA:69631]
  N(4)-{beta-D-GlcNAc-(1->2)-alpha-D-Man-(1->3)-beta-D-Man-(1->4)-beta-D-GlcNAc-(1->4)-beta-D-GlcNAc}-asparaginyl-[protein] + UDP-N-acetyl-alpha-D-glucosamine => N(4)-{beta-D-GlcNAc-(1->2)-[beta-D-GlcNAc-(1->4)]-alpha-D-Man-(1->3)-beta-D-Man-(1->4)-beta-D-GlcNAc-(1->4)-beta-D-GlcNAc}-asparaginyl-[protein] + UDP + H(+) [RHEA:69635]
  Cofactors: a divalent metal cation
  Regulation: Inhibited by UDP.
  Location: Golgi apparatus membrane; Single-pass type II membrane protein. [Alpha-1,3-mannosyl-glycoprotein 4-beta-N-acetylglucosaminyltransferase A soluble form]: Secreted
  Evidence for the pathway: by similarity
Member: Oligosaccharyltransferase complex subunit ostc-A, gene ostc-a, UniProt Q6GNY6
  Location: Membrane; Multi-pass membrane protein
  Function: Specific component of the STT3A-containing form of the oligosaccharyl transferase (OST) complex that catalyzes the initial transfer of a defined glycan (Glc(3)Man(9)GlcNAc(2) in eukaryotes) from the lipid carrier dolichol-pyrophosphate to an asparagine residue within an Asn-Xaa-Ser/Thr consensus motif in nascent polypeptide chains, the first step in protein N-glycosylation. N-glycosylation occurs cotranslationally and the complex associates with the Sec61 complex at the channel-forming translocon complex that mediates protein translocation across the endoplasmic reticulum (ER). All subunits are required for a maximal enzyme activity.
  Evidence for the pathway: by similarity
Member: Oligosaccharyltransferase complex subunit ostc-B, gene ostc-b, UniProt Q5M9B7
  Location: Membrane; Multi-pass membrane protein
  Function: Specific component of the STT3A-containing form of the oligosaccharyl transferase (OST) complex that catalyzes the initial transfer of a defined glycan (Glc(3)Man(9)GlcNAc(2) in eukaryotes) from the lipid carrier dolichol-pyrophosphate to an asparagine residue within an Asn-Xaa-Ser/Thr consensus motif in nascent polypeptide chains, the first step in protein N-glycosylation. N-glycosylation occurs cotranslationally and the complex associates with the Sec61 complex at the channel-forming translocon complex that mediates protein translocation across the endoplasmic reticulum (ER). All subunits are required for a maximal enzyme activity.
  Evidence for the pathway: by similarity
Member: GDP-fucose protein O-fucosyltransferase 3, gene pofut3, UniProt Q6NTZ6, EC 2.4.1.221
  L-threonyl-[protein] + GDP-beta-L-fucose => 3-O-(alpha-L-fucosyl)-L-threonyl-[protein] + GDP + H(+) [RHEA:70491]
  L-seryl-[protein] + GDP-beta-L-fucose => 3-O-(alpha-L-fucosyl)-L-seryl-[protein] + GDP + H(+) [RHEA:63644]
  Location: Endoplasmic reticulum membrane; Single-pass type II membrane protein
  Evidence for the pathway: by similarity
Member: Protein O-linked-mannose beta-1,4-N-acetylglucosaminyltransferase 2, gene pomgnt2, UniProt Q5NDE7, EC 2.4.1.312
  3-O-(alpha-D-mannosyl)-L-threonyl-[protein] + UDP-N-acetyl-alpha-D-glucosamine = 3-O-(N-acetyl-beta-D-glucosaminyl-(1->4)-alpha-D-mannosyl)-L-threonyl-[protein] + UDP + H(+) [RHEA:37663]
  Location: Endoplasmic reticulum membrane; Single-pass type II membrane protein
  Evidence for the pathway: by similarity
Member: Polyprenal reductase, gene srd5a3, UniProt Q8AVI9, EC 1.3.1.94, 1.3.1.22
  a di-trans,poly-cis-polyprenal + NADPH + H(+) => a di-trans,poly-cis-dolichal + NADP(+) [RHEA:80727]
  a 3-oxo-Delta(4)-steroid + NADPH + H(+) => a 3-oxo-5alpha-steroid + NADP(+) [RHEA:54384]
  5alpha-androstan-3,17-dione + NADP(+) => androst-4-ene-3,17-dione + NADPH + H(+) [RHEA:50816]
  testosterone + NADPH + H(+) => 17beta-hydroxy-5alpha-androstan-3-one + NADP(+) [RHEA:50820]
  Location: Endoplasmic reticulum membrane; Multi-pass membrane protein
  Evidence for the pathway: by similarity
Member: Alpha-N-acetylneuraminide alpha-2,8-sialyltransferase, gene st8sia1, UniProt Q6ZXA0, EC 2.4.3.8
  an N-acetyl-alpha-neuraminyl-(2->3)-beta-D-galactosyl derivative + CMP-N-acetyl-beta-neuraminate = an N-acetyl-alpha-neuraminyl-(2->8)-N-acetyl-alpha-neuraminyl-(2->3)-beta-D-galactosyl derivative + CMP + H(+) [RHEA:19313] PMID:17333390, PMID:18095347
  a ganglioside GM3 (d18:1(4E)) + CMP-N-acetyl-beta-neuraminate => a ganglioside GD3 (d18:1(4E)) + CMP + H(+) [RHEA:41760] PMID:17333390, PMID:18095347
  a ganglioside GD3 (d18:1(4E)) + CMP-N-acetyl-beta-neuraminate => a ganglioside GT3 (d18:1(4E)) + CMP + H(+) [RHEA:41764]
  a ganglioside GD1a (d18:1(4E)) + CMP-N-acetyl-beta-neuraminate => a ganglioside GT1a (d18:1(4E)) + CMP + H(+) [RHEA:41768]
  a ganglioside GT1b (d18:1(4E)) + CMP-N-acetyl-beta-neuraminate => a ganglioside GQ1b (d18:1(4E)) + CMP + H(+) [RHEA:41772]
  a ganglioside GM1b (d18:1(4E)) + CMP-N-acetyl-beta-neuraminate => a ganglioside GD1c (d18:1(4E)) + CMP + H(+) [RHEA:47576]
  a ganglioside GD3 + CMP-N-acetyl-beta-neuraminate => a ganglioside GT3 + CMP + H(+) [RHEA:77295]
  [alpha-N-acetylneuraminyl-(2->8)](n)-alpha-N-acetylneuraminyl-(2->8)-alpha-N-acetylneuraminyl-(2->3)-beta-D-galactosyl-(1->4)-beta-D-glucosyl-(1<->1)-ceramide + CMP-N-acetyl-beta-neuraminate => [alpha-N-acetylneuraminyl-(2->8)](n+1)-alpha-N-acetylneuraminyl-(2->8)-alpha-N-acetylneuraminyl-(2->3)-beta-D-galactosyl-(1->4)-beta-D-glucosyl-(1<->1)-ceramide + CMP + H(+) [RHEA:77371]
  Location: Golgi apparatus membrane; Single-pass type II membrane protein
  Function: Catalyzes the addition of sialic acid in alpha 2,8-linkage to the sialic acid moiety of the ganglioside GM3 to form ganglioside GD3; gangliosides are a subfamily of complex glycosphingolipds that contain one or more residues of sialic acid (PubMed:17333390, PubMed:18095347). Glycosphingolipids are required for convergence extension movements during early development (PubMed:18095347). Can catalyze the addition of a second alpha-2,8- sialic acid to GD3 to form GT3 (By similarity). Can use GM1b, GD1a and GT1b as acceptor substrates to synthesize GD1c, GT1a and GQ1b respectively (By similarity).
  Evidence for the pathway: experimental (PMID:18095347)
Member: Dolichyl-diphosphooligosaccharide--protein glycosyltransferase subunit TMEM258, gene tmem258, UniProt Q6GP81
  Location: Membrane; Multi-pass membrane protein. Endoplasmic reticulum. Cytoplasm
  Function: Subunit of the oligosaccharyl transferase (OST) complex that catalyzes the initial transfer of a defined glycan (Glc(3)Man(9)GlcNAc(2) in eukaryotes) from the lipid carrier dolichol-pyrophosphate to an asparagine residue within an Asn-Xaa-Ser/Thr consensus motif in nascent polypeptide chains, the first step in protein N-glycosylation. N-glycosylation occurs cotranslationally and the complex associates with the Sec61 complex at the channel-forming translocon complex that mediates protein translocation across the endoplasmic reticulum (ER). All subunits are required for a maximal enzyme activity.
  Evidence for the pathway: by similarity
Member: Protein O-mannosyl-transferase tmtc2, gene tmtc2, UniProt Q6DCD5, EC 2.4.1.109
  a di-trans,poly-cis-dolichyl beta-D-mannosyl phosphate + L-seryl-[protein] = 3-O-(alpha-D-mannosyl)-L-seryl-[protein] + a di-trans,poly-cis-dolichyl phosphate + H(+) [RHEA:17377]
  a di-trans,poly-cis-dolichyl beta-D-mannosyl phosphate + L-threonyl-[protein] = 3-O-(alpha-D-mannosyl)-L-threonyl-[protein] + a di-trans,poly-cis-dolichyl phosphate + H(+) [RHEA:53396]
  Location: Membrane; Multi-pass membrane protein. Endoplasmic reticulum
  Evidence for the pathway: by similarity

Pathway: protein glycosylation (protein modification) in Xenopus laevis (African clawed frog).
